MNXR205400: reaction in the MetaNetX namespace

Reaction: (S)-carnitine (MNXM1105736) [side 1] + O-linoelaidylcarnitine (MNXM1372513) [side 2] = (S)-carnitine (MNXM1105736) [side 2] + O-linoelaidylcarnitine (MNXM1372513) [side 1]
Mass and charge balanced. Transport between compartments.
Compounds:
- (S)-carnitine (MNXM1105736; chebi:11060), C7H15NO3, charge 0, SMILES C[N+](C)(C)C[C@@H](O)CC(=O)[O-]
- O-linoelaidylcarnitine (MNXM1372513; chebi:72715), C25H45NO4, charge 0, SMILES CCCCC/C=C/C/C=C/CCCCCCCC(=O)OC(CC(=O)[O-])C[N+](C)(C)C

The same reaction in each source database:
- VMH HMR_2673: L-Carnitine [mitochondrion] + Linoelaidyl carnitine [cytosol] => L-Carnitine [cytosol] + Linoelaidyl carnitine [mitochondrion]
- VMH HMR_2833: L-Carnitine [endoplasmic reticulum] + Linoelaidyl carnitine [cytosol] => L-Carnitine [cytosol] + Linoelaidyl carnitine [endoplasmic reticulum]
